CACNA2D1
Organism: Homo sapiens
Identifier: P54289
Protein name: Voltage-dependent calcium channel subunit alpha-2/delta-1

Regulation collected from pathway and interaction resources:
Signalling regulators without a cited paper, each acts on CACNA2D1: ATM [SPIKE]
Signalling regulators without a cited paper, each activates CACNA2D1: CNR1 [Wang]
Signalling regulators without a cited paper, each inhibits CACNA2D1: STX1A [Wang]
FOXP3 (Forkhead box protein P3) regulates transcription of CACNA2D1 [HTRIdb; PMID 20554955]
Binding partners, no direction known: CACNA1A [HINT, Wang; PMID 38443561]; CACNA1B [HINT, Wang; PMID 34234349, 34731621]; CACNA1C [HINT, Wang; PMID 37207277, 37972591, 38555290]; CACNA1D [HINT, Wang; PMID 35477996, 36417914]; CACNA1E [HINT, Wang; PMID 36446785, 36720859]

Intercellular roles and location: cell surface, intracellular, ion channel, plasma membrane, plasma membrane transmembrane, transmembrane, transporter